MNXR109737: acetyl-phosphate:sulfite S-acetyltransferase (acyl-phosphate hydrolysing, 2-oxoethyl-forming)

Reaction: H(+) + acetyl phosphate + sulfite = sulfoacetaldehyde + phosphate
Mass and charge balanced.
Compounds:
- H(+) (MNXM1; mnx:PROTON), H, charge 1, SMILES [H+]
- acetyl phosphate (MNXM280; chebi:22191), C2H3O5P, charge -2, SMILES CC(=O)OP(=O)([O-])[O-]
- sulfite (MNXM726339; chebi:17359), O3S, charge -2, SMILES O=S([O-])[O-]
- sulfoacetaldehyde (MNXM434; chebi:58246), C2H3O4S, charge -1, SMILES O=CCS(=O)(=O)[O-]
- phosphate (MNXM9; chebi:43474), HO4P, charge -2, SMILES [H]OP(=O)([O-])[O-]
EC numbers: 2.3.3.15 (sulfoacetaldehyde acetyltransferase)

The same reaction in each source database:
- KEGG R05651 (acetyl-phosphate:sulfite S-acetyltransferase (acyl-phosphate hydrolysing, 2-oxoethyl-forming)): Sulfoacetaldehyde + Orthophosphate <=> Acetyl phosphate + Sulfite
- MetaCyc RXN-2364: H+ + acetyl phosphate + sulfite <= sulfoacetaldehyde + phosphate
- Rhea 24204: acetyl phosphate + sulfite + H(+) = sulfoacetaldehyde + phosphate
- ModelSEED rxn03923 (acetyl-phosphate:sulfite S-acetyltransferase (acyl-phosphate hydrolysing, 2-oxoethyl-forming); R05651; Xsc; acetyl-phosphate:sulfite S-acetyltransferase (acyl-phosphate; hydrolysing, 2-oxoethyl-forming); sulfoacetaldehyde acetyltransferase): Phosphate + Sulfoacetaldehyde = Sulfite + Acetylphosphate
- ModelSEED rxn32066 (acetyl-phosphate:sulfite S-acetyltransferase (acyl-phosphate; Xsc; acetyl-phosphate:sulfite S-acetyltransferase (acyl-phosphate hydrolysing, 2-oxoethyl-forming); hydrolysing, 2-oxoethyl-forming); rxn892_x; sulfoacetaldehyde acetyltransferase): Phosphate + Sulfoacetaldehyde = Sulfite + Acetylphosphate
- ModelSEED rxn32070 (acetyl-phosphate:sulfite S-acetyltransferase (acyl-phosphate; Xsc; acetyl-phosphate:sulfite S-acetyltransferase (acyl-phosphate hydrolysing, 2-oxoethyl-forming); hydrolysing, 2-oxoethyl-forming); rxn892_p; sulfoacetaldehyde acetyltransferase): Phosphate + Sulfoacetaldehyde = Sulfite + Acetylphosphate
- ModelSEED rxn32073 (acetyl-phosphate:sulfite S-acetyltransferase (acyl-phosphate; Xsc; acetyl-phosphate:sulfite S-acetyltransferase (acyl-phosphate hydrolysing, 2-oxoethyl-forming); hydrolysing, 2-oxoethyl-forming); rxn892_m; sulfoacetaldehyde acetyltransferase): Phosphate + Sulfoacetaldehyde = Sulfite + Acetylphosphate
- VMH SACALDACT: hydrogenphosphate + Sulfoacetaldehyde => h + Acetyl phosphate + Sulfite
